3-[(3aS,4S,5R,7aS)-5-Hydroxy-7a-methyl-1-oxooctahydro-1H-inden-4-yl]-3-hydroxypropanoyl-CoA
KEGG compound C23005
Also called: 3',5OH-HIP-CoA

Properties
Formula: C34H54N7O20P3S
Exact mass: 1005.2357
Mol weight: 1005.82

Reactions
(2E)-3-[(3aS,4S,5R,7aS)-5-Hydroxy-7a-methyl-1-oxooctahydro-1H-inden-4-yl]prop-2-enoyl-CoA + H2O <=> 3-[(3aS,4S,5R,7aS)-5-Hydroxy-7a-methyl-1-oxooctahydro-1H-inden-4-yl]-3-hydroxypropanoyl-CoA (R13477, EC 4.2.1.-)
3-[(3aS,4S,5R,7aS)-5-Hydroxy-7a-methyl-1-oxooctahydro-1H-inden-4-yl]-3-hydroxypropanoyl-CoA <=> 3-[(3aS,4S,5R,7aS)-5-Hydroxy-7a-methyl-1-oxooctahydro-1H-inden-4-yl]-3-oxopropanoyl-CoA (R13478)

Pathways
Steroid degradation (map00984)
Microbial metabolism in diverse environments (map01120)

Cross-references
PubChem: 507530365
